Relations of Homo sapiens ALDH1A2 in Recon X, through Pathway Commons
These relations were computed from reaction records, so a cited paper may support only one of the underlying steps.

ALDH1A2 catalyses a step that follows the step catalysed by ADH1A [PMID 1889753, 2296157, 2935875, 3013304, 6487654, 8493914 and 13 more]; ADH1B [PMID 2296157, 6487654, 9823300, 11762128, 12071861, 12592711 and 2 more]; ADH1C [PMID 1889753, 2296157, 2935875, 3013304, 6487654, 8493914 and 13 more]; ADH4 [PMID 1889753, 2296157, 2935875, 3013304, 6487654, 8493914 and 13 more]; ADH5 [PMID 2296157, 6487654, 9823300, 11762128, 12071861, 12592711 and 2 more]; ADH6 [PMID 2296157, 6487654, 9823300, 11762128, 12071861, 12592711 and 2 more]; ADH7 [PMID 2296157, 6487654, 9823300, 11762128, 12071861, 12592711 and 2 more]; ADHFE1 [PMID 2296157, 6487654, 9823300, 11762128, 12071861, 12592711 and 2 more]; AKR1A1 [PMID 11003211, 12616643, 14576493, 19382904, 19382905]; AKR7A2 [PMID 2296157, 6487654, 9823300, 12071861, 15987839]; ALDH1A3 [PMID 5498429, 12616643]; ALDH3A1 [PMID 5498429, 12616643]; ALDH3B1 [PMID 5498429, 12616643]; ALDH3B2 [PMID 5498429, 12616643]; ALDOB [PMID 2996495, 6284103, 6298387, 11434452]; ALDOC [PMID 2996495, 6284103, 6298387, 11434452]; AOC1 [PMID 2071588, 8920635, 9653080, 9884322, 9924972, 10344773 and 4 more]; AOC2 [PMID 4156831, 8920635, 9653080, 9884322, 9924972, 15035803 and 2 more]; AOC3 [PMID 4156831, 8920635, 9653080, 9884322, 9924972, 12586697 and 3 more]; CYP2E1 [PMID 10620320, 12616643, 17084996, 17084997]; MAOA [PMID 4156831, 8920635, 9653080, 9884322, 9924972, 15035803 and 2 more]; MAOB [PMID 4156831, 8920635, 9653080, 9884322, 9924972, 15035803 and 2 more]; PTGR3 [PMID 2296157, 6487654, 9823300, 11762128, 12071861, 12592711 and 2 more].
ALDH1A2 catalyses a step that precedes the step catalysed by AACS [PMID 10843999, 12616643, 12623130]; ACSS2 [PMID 10843999, 12616643, 12623130]; ACY1 [PMID 9518469, 12616643]; ACY3 [PMID 8252036, 10837925, 12616643]; AQP9 [PMID 2296157, 6487654, 9733774, 12096044, 15987839, 16126913]; CYB5D1 [PMID 2296157, 6487654, 15987839, 18831974]; FAM227B [PMID 448355, 487087, 12586697]; GALK1 [PMID 448355, 487087, 12586697]; LDHA [PMID 2296157, 2440048, 6487654, 11377399, 15240094, 15987839]; LDHAL6A [PMID 2296157, 2440048, 6487654, 11377399, 15240094, 15987839]; LDHAL6B [PMID 2296157, 2440048, 6487654, 11377399, 15240094, 15987839]; LDHB [PMID 2296157, 2440048, 6487654, 11377399, 15240094, 15987839]; LDHD [PMID 2296157, 6487654, 11955284, 12127981, 15987839]; SLC16A3 [PMID 2296157, 6487654, 7835905, 8476015, 9425115, 9508842 and 9 more]; SLC16A7 [PMID 2296157, 6487654, 7835905, 8476015, 9425115, 9508842 and 9 more]; SLC16A8 [PMID 2296157, 6487654, 7835905, 8476015, 9425115, 9508842 and 9 more]; SLC32A1 [PMID 12586697, 12750892, 15383652]; SLC7A9 [PMID 2296157, 6487654, 12616643, 12739169, 15987839]; UEVLD [PMID 2296157, 2440048, 6487654, 11377399, 15240094, 15987839].
ALDH1A2 controls consumption of (R)-lactaldehyde [PMID 2296157, 6487654, 15987839]; (S)-lactaldehyde [PMID 2296157, 6487654, 15987839]; 3-aminopropanal [PMID 12586697]; 4-acetamidobutanal; D-glucurono-6,3-lactone [PMID 3779687]; acetaldehyde [PMID 12616643]; glycolaldehyde [PMID 11434452]; imidazole-4-acetaldehyde [PMID 2071588]; indol-3-ylacetaldehyde [PMID 9884322, 18983992, 18983993]; perillyl aldehyde.
ALDH1A2 controls production of (R)-lactate [PMID 2296157, 6487654, 15987839]; (S)-lactate [PMID 2296157, 6487654, 15987839]; 4-acetamidobutanoate; D-glucarate(2-) [PMID 3779687]; acetate [PMID 12616643]; beta-alanine [PMID 12586697]; glycolate [PMID 11434452]; imidazol-4-ylacetate [PMID 2071588]; indole-3-acetate [PMID 9884322, 18983992, 18983993]; perillic acid.